S-adenosyl-L-methionine biosynthesis in Parvibaculum lavamentivorans (strain DS-1 / DSM 13023 / NCIMB 13966)

Class: Amino-acid biosynthesis

Sub-pathway: S-adenosyl-L-methionine from L-methionine
Step 1 of 1: S-adenosylmethionine synthase, gene metK (Plav_3623), UniProt A7HZ88, EC 2.5.1.6
  L-methionine + ATP + H2O = S-adenosyl-L-methionine + phosphate + diphosphate [RHEA:21080]
  Cofactors: Mg(2+), K(+)
  Location: Cytoplasm
  Evidence for the pathway: by sequence model
